Ligand: Lama5
Organism: Mus musculus
Protein name: Laminin subunit alpha-5

Receptors in cell-cell communication lists:
- Bcam (Basal cell adhesion molecule): listed by Baccin 2020, Cain 2020, CellTalkDB, ConnectomeDB2025, LIANA mouse consensus, OmniPath ligrecextra, Skelly 2018; ecm ligand; curators' verdict: not expressed; PMID 12244066, 11133776, 33961781
- Dag1 (Dystroglycan 1): listed by CellChatDB v2, ConnectomeDB2025, LIANA mouse consensus, OmniPath ligrecextra; LAMININ signalling; ecm-receptor; KEGG: mmu04512; inferred from the human pair; stimulation; PMID 14701821, 16709410, 10207021
- Itga3 (Integrin alpha-3): listed by Cain 2020, ConnectomeDB2025, OmniPath ligrecextra, Skelly 2018; inferred from the human pair; stimulation; PMID 16413178, 9624186, 32196115, 10842354, 15677332
- Itga6 (Integrin alpha-6): listed by Cain 2020, ConnectomeDB2025, OmniPath ligrecextra, Skelly 2018; inferred from the human pair; stimulation; PMID 10194432, 16413178, 10671376, 11733063, 32196115, 34188035
- Itgb1 (Integrin beta-1): listed by Cain 2020, ConnectomeDB2025, OmniPath ligrecextra, Skelly 2018; inferred from the human pair; stimulation; PMID 10194432, 16413178, 9624186, 15677332, 10842354, 32196115, 34188035
- Itgb4 (Integrin beta-4): listed by Cain 2020, CellTalkDB, ConnectomeDB2025, Skelly 2018; inferred from the human pair; PMID 19087978, 18973515, 16365040, 16413178
- Sdc1 (Syndecan-1): listed by Cain 2020, LIANA mouse consensus, OmniPath ligrecextra, Skelly 2018; PMID 32196115
- Cd44 (CD44 antigen): listed by CellChatDB v2, ConnectomeDB2025, LIANA mouse consensus; LAMININ signalling; ecm-receptor; KEGG: mmu04512; PMID 15256450
- Itga2 (Integrin alpha-2): listed by Cain 2020, OmniPath ligrecextra, Skelly 2018; stimulation; PMID 32196115
- Itga2+Itgb1: listed by CellChatDB v2, LIANA mouse consensus; LAMININ signalling; ecm-receptor; KEGG: mmu04512
- Itga3+Itgb1: listed by CellChatDB v2, LIANA mouse consensus; LAMININ signalling; ecm-receptor; KEGG: mmu04512
- Itga6+Itgb1: listed by CellChatDB v2, LIANA mouse consensus; LAMININ signalling; ecm-receptor; KEGG: mmu04512
- Itga6+Itgb4: listed by CellChatDB v2, LIANA mouse consensus; LAMININ signalling; ecm-receptor; KEGG: mmu04512
- Itga7+Itgb1: listed by CellChatDB v2, LIANA mouse consensus; LAMININ signalling; ecm-receptor; KEGG: mmu04512
- Itga9+Itgb1: listed by CellChatDB v2, LIANA mouse consensus; LAMININ signalling; ecm-receptor; KEGG: mmu04512
- Itgav+Itgb8: listed by CellChatDB v2, LIANA mouse consensus; LAMININ signalling; ecm-receptor; KEGG: mmu04512
- Sv2a (Synaptic vesicle glycoprotein 2A): listed by CellChatDB v2, OmniPath ligrecextra; LAMININ signalling; ecm-receptor; KEGG: mmu04512; stimulation; PMID 10617638
- Sv2b (Synaptic vesicle glycoprotein 2B): listed by CellChatDB v2, OmniPath ligrecextra; LAMININ signalling; ecm-receptor; KEGG: mmu04512; stimulation
- Sv2c (Synaptic vesicle glycoprotein 2C): listed by CellChatDB v2, OmniPath ligrecextra; LAMININ signalling; ecm-receptor; KEGG: mmu04512; stimulation
- A2A864: listed by OmniPath ligrecextra; stimulation; PMID 32196115, 16413178, 10671376, 11733063
- A2APM2: listed by OmniPath ligrecextra; stimulation; PMID 15256450
- Itga1+Itgb1: listed by CellChatDB v2; LAMININ signalling; ecm-receptor; KEGG: mmu04512
- Itga7 (Integrin alpha-7): listed by ConnectomeDB2025; inferred from the human pair; PMID 16413178